Target family: CYP11, CYP17, CYP19, CYP20 and CYP21 families
Class: enzyme

Members:
CYP11A1: CYP11A1 (cytochrome P450 family 11 subfamily A member 1)
CYP11B1: CYP11B1 (cytochrome P450 family 11 subfamily B member 1)
CYP11B2: CYP11B2 (cytochrome P450 family 11 subfamily B member 2)
CYP17A1: CYP17A1 (cytochrome P450 family 17 subfamily A member 1)
CYP19A1: CYP19A1 (cytochrome P450 family 19 subfamily A member 1)
CYP20A1: CYP20A1 (cytochrome P450 family 20 subfamily A member 1)
CYP21A2: CYP21A2 (cytochrome P450 family 21 subfamily A member 2)